# 6,7-Dimethyl-8-(D-ribityl)lumazine <=> 7-Hydroxy-6-methyl-8-ribityllumazine
KEGG reaction R04458

[Equation]
6,7-Dimethyl-8-(D-ribityl)lumazine <=> 7-Hydroxy-6-methyl-8-ribityllumazine

[Compounds]
- 6,7-Dimethyl-8-(D-ribityl)lumazine (C04332, C13H18N4O6)
- 7-Hydroxy-6-methyl-8-ribityllumazine (C05995, C12H16N4O7)

[Substrate-product pairs]
- 6,7-Dimethyl-8-(D-ribityl)lumazine / 7-Hydroxy-6-methyl-8-ribityllumazine (RC01935)

[Pathways]
- Riboflavin metabolism (map00740)

[Comment]
- unclear reaction
